Pathway figure: Is There a Novel Biosynthetic Pathway in Mice That Converts Alcohol to Dopamine, Norepinephrine and Epinephrine?
Paper: Is There a Novel Biosynthetic Pathway in Mice That Converts Alcohol to Dopamine, Norepinephrine and Epinephrine?. Paul J. Fitzgerald. Molecules. 2022 May;27(9):2726. PMC9105937, F1

Caption: Canonical pathway for the endogenous synthesis of catecholamines and possible additional pathways involving ethanol. This pathway was described over 70 years ago, and posits that there is a single, principal biosynthetic pathway in mammals that converts the amino acid tyrosine to dopamine (via L-DOPA), and subsequently to norepinephrine and epinephrine (A). The middle portion of the figure (B) shows the structure of C12 unlabeled ethanol (left) and the C13 labeled ethanol (right) proposed to be used here. The * indicates where the C13 is located within the molecule. (C) Various plant-derived phenylic molecules that may combine with ethanol in vivo to produce catecholamines. Yellow boxes highlight an ethanol-like moiety already present within the flavonoids quercetin and catechin, that could lead to biotransformation to catecholamines even in the absence of ethanol.
